Pathway figure: Biosynthetic pathways of glycerophospholipids
Paper: Diversity and function of membrane glycerophospholipids generated by the remodeling pathway in mammalian cells. Daisuke Hishikawa, et al. J Lipid Res. 2014 May;55(5):799-807. PMC3995458, F1
Candidate Homo sapiens genes, from OCR of the figure and alias matching: LCLAT1, LPGAT1, LPCAT1, PGP, LPA, LPCAT3, LPCAT2, PC
Candidate Mus musculus genes, from OCR of the figure and alias matching: Lclat1, Lcl, Lpgat1, Lpcat1, Pgp, Lpcat3, Ps, Lpcat2, pc

Caption: Biosynthetic pathways of glycerophospholipids. Upper panel shows the de novo synthesis (green lines) and the fatty acid remodeling (magenta lines) of glycerophospholipids. LPLATs involved in each reacylation of the lysophospholipids are indicated. Lower panel shows an example of the fatty acid remodeling of PC. In this reaction, PLA2s release fatty acid (arachidonic acid) from the sn-2 position of PC, while LPCATs catalyze the reacylation at the sn-2 position of LPC using acyl-CoA (arachidonoyl-CoA). The details are discussed in the text. PGP, phosphatidylglycerolphosphate.
